Reduction, 17beta-estradiol synthesis by ovarian granulosa cells leads to Reduction, Plasma 17beta-estradiol concentrations
Key event relationship 5, AOP-Wiki
Upstream event: Reduction, 17beta-estradiol synthesis by ovarian granulosa cells
Downstream event: Reduction, Plasma 17beta-estradiol concentrations

Taxa (evidence): human, mouse (moderate), rat (high), fathead minnow (moderate), Fundulus heteroclitus (high), Actinopteri (moderate), Aves (moderate), Chondrichthyes (moderate), Cladistia (moderate), Coelacanthiformes (moderate), Crocodylia (moderate), Dipnomorpha (moderate), Lepidosauria (moderate), Mammalia (moderate), Myxini (moderate), Testudinata (moderate)
Life stages: Adult, reproductively mature (high)
Sex: Female (high)

Part of:
- Aromatase (Cyp19a1) reduction leading to impaired fertility in adult female (AOP 7)
- Androgen receptor agonism leading to reproductive dysfunction (in repeat-spawning fish) (AOP 23)
- Aromatase inhibition leading to reproductive dysfunction (AOP 25)
- Prolyl hydroxylase inhibition leading to reproductive dysfunction via increased HIF1 heterodimer formation (AOP 122)
- Unknown MIE leading to reproductive dysfunction via increased HIF-1alpha transcription (AOP 123)
- Embryonic Activation of the AHR leading to Reproductive failure, via epigenetic down-regulation of GnRHR (AOP 310)

Description:
See plausibility, below.

Weight of evidence:
Updated 03/20/2017.

Biological plausibility:
While brain, interrenal, adipose, and breast tissue (in mammals) are capable of synthesizing estradiol, the gonads are generally considered the major source of circulating estrogens in vertebrates, including fish (Norris 2007). Consequently, if estradiol synthesis by ovarian granulosa cells is reduced, plasma E2 concentrations would be expected to decrease unless there are concurrent reductions in the rate of E2 catabolism. Synthesis in other tissues generally plays a paracrine role only, thus the contribution of other tissues to plasma E2 concentrations can generally be considered negligible.

Empirical evidence:
Include consideration of temporal concordance here
Fish
- In multiple studies with aromatase inhibitors (e.g., fadrozole, prochloraz), significant reductions in ex vivo E2 production have been linked to, and shown to precede, reductions in circulating E2 concentrations (Villeneuve et al. 2009; Skolness et al. 2011). It is also notable that compensatory responses at the level of ex vivo steroid production (i.e., rate of E2 synthesis per unit mass of tissue) tend to precede recovery of plasma E2 concentrations following an initial insult (Villeneuve et al. 2009; Ankley et al. 2009a; Villeneuve et al. 2013).
- Ex vivo E2 production by ovary tissue collected from female fish exposed to 30 or 300 μg ketoconazole/L showed significant decreases prior to significant effects on plasma estradiol being observed (Ankley et al. 2012).
- Ekman et al. (2011) reported significant reductions in ex vivo E2 production and plasma E2 concentrations in female fathead minnows exposed to 0.05 ug/L 17ß-trenbolone. The effect on plasma E2 was observed at an earlier time point (24 h, versus 48 h for E2 production.
- Rutherford et al. (2015) reported significant reductions in both E2 production and circulating E2 concentrations in female Fundulus heteroclitus exposed to 5alpha-dihydrotestosterone or 17alpha-methyltestosterone for 14 d. The effects were equipotent in the case of 17alpha-methyltestosterone, but in the case of 5alpha-dihyrotestosterone, the effect on plasma E2 could be detected at a lower dose (10 ug/L) than that at which a significant effect on E2 production was detected (100 ug/L).
- In female Fundulus heteroclitus exposed to 17alpha-methyltestosterone for 7 or 14 d, both E2 production and plasma E2 were impacted at the same exposure concentrations (Sharpe et al. 2004).
Mammals
- MEHP /DEHP, mice, ex vivo DEHP (10 -100 μg/ml); MEHP (0.1 and 10 μg/ml) dose dependent reduction E2 production (Gupta et al., 2010)
- DEHP, rat, in vivo 300-600 mg/kg/day, dose dependent reduction of E2 plasma levels (Xu et al., 2010)
Evidence for rodent and human models is summarized in Table 1.
Compound class | Species | Study type | Dose | E2 production/levels | Reference
Phthalates (DEHP) | rat | ex vivo | 1500 mg/kg/day | Reduced/increased E2 production in ovary culture | (Laskey & Berman, 1993)
Phthalates (MEHP) | rat | in vitro | From 50 µM | Reduced E2 production (concentration and time dependent in Granulosa cell) | (Davis, Weaver, Gaines, & Heindel, 1994)
Phthalates (MEHP) | rat | in vitro | 100-200µM | reduction E2 production (dose dependent) | (Lovekamp & Davis, 2001)
Phthalates (DEHP) | rat | in vivo | 300-600 mg/kg/day | reduction E2 levels dose dependent | (Xu et al., 2010),
Phthalates (MEHP) | human | in vitro | IC(50)= 49- 138 µM (dependent on the stimulant) | reduction E2 production (dose dependent) | (Reinsberg, Wegener-Toper, van der Ven, van der Ven, & Klingmueller, 2009)
Phthalates (MEHP/DEHP) | mice | ex vivo | DEHP (10 -100 μg/ml); MEHP (0.1 and 10 μg/ml) | reduction E2 production (dose dependent) | (Gupta et al., 2010)
Table 1. Summary of the experimental data for decrease E2 production and decreased E2 levels. IC50- half maximal inhibitory concentration values reported if available, otherwise the concentration at which the effect was observed.

Uncertainties and inconsistencies:
Based on the limited set of studies available to date, there are no known inconsistencies.

Quantitative understanding:
At present we are unaware of any well established quantitative relationships between ex vivo E2 production (as an indirect measure of granulosa cell E2 synthesis) and plasma E2 concentrations.
There are considerable data available which might support the development of such a relationship. Additionally, there are a number of existing mathematical/computational models of ovarian steroidogenesis (Breen et al. 2013; Shoemaker et al. 2010) and/or physiologically-based pharmacokinetic models of the hypothalamic-pituitary-gonadal axis (e.g., (Li et al. 2011a) that may be adaptable to support a quantitative understanding of this linkage.
• The Breen et al. 2013 model was developed based on in vivo time-course data for fathead minnow and incorporates prediction of compensatory responses resulting from feedback mechanisms operating as part of the hypothalamic-pituitary-gonadal axis.
• The Shoemaker et al. 2010 model is chimeric and includes signaling pathways and aspects of transcriptional regulation based on a mixture of fish-specific and mammalian sources.
• The Li et al. 2011 model is a PBPK-based model that was calibrated from data from fathead minnows, including controls and fish exposed to either 17alpha ethynylestradiol or 17beta trenbolone.

Taxonomic applicability:
Key enzymes needed to synthesize 17β-estradiol first appear in the common ancestor of amphioxus and vertebrates (Baker 2011). While some E2 synthesis can occur in other tissues, the ovary is recognized as the major source of 17β-estradiol synthesis in female vertebrates. Endocrine actions of ovarian E2 are facilitated through transport via the plasma. Consequently, this key event relationship is applicable to most female vertebrates.
Sequence Alignment to Predict Across Species Susceptibility (SeqAPASS, Version 9, 06/12/2025) was utilized to generate lines of evidence for the following taxa by combining the biologically plausible tDOAs for KE 3 and KE 219. Only species which were present in the tDOAs of both KEs were included in the KER tDOA (combined restrictively): Actinopteri (256 species), Amphibia (24 species), Aves (151 species), Chondrichthyes (14 species), Cladistia (2 v), Coelacanthiformes (1 species), Crocodylia (3 species), Dipnomorpha (1 species), Lepidosauria (32 species), Mammalia (245 species), Myxini (1 species), Testudinata (16 species). The full list of species in each taxa can be found here.

References:
- Ankley GT, Bencic DC, Cavallin JE, Jensen KM, Kahl MD, Makynen EA, et al. 2009a. Dynamic nature of alterations in the endocrine system of fathead minnows exposed to the fungicide prochloraz. Toxicological sciences : an official journal of the Society of Toxicology 112(2): 344-353.
- Ankley GT, Cavallin JE, Durhan EJ, Jensen KM, Kahl MD, Makynen EA, et al. 2012. A time-course analysis of effects of the steroidogenesis inhibitor ketoconazole on components of the hypothalamic-pituitary-gonadal axis of fathead minnows. Aquatic toxicology 114-115: 88-95.
- Baker ME. 2011. Origin and diversification of steroids: co-evolution of enzymes and nuclear receptors. Molecular and cellular endocrinology 334(1-2): 14-20.
- Davis, B J, R Weaver, L J Gaines, and J J Heindel. 1994. “Mono-(2-Ethylhexyl) Phthalate Suppresses Estradiol Production Independent of FSH-cAMP Stimulation in Rat Granulosa Cells.” Toxicology and Applied Pharmacology 128 (2) (October): 224–8. doi:10.1006/taap.1994.1201.
- Ekman DR, Villeneuve DL, Teng Q, Ralston-Hooper KJ, Martinović-Weigelt D, Kahl MD, Jensen KM, Durhan EJ, Makynen EA, Ankley GT, Collette TW. Use of gene expression, biochemical and metabolite profiles to enhance exposure and effects assessment of the model androgen 17β-trenbolone in fish. Environ Toxicol Chem. 2011 Feb;30(2):319-29. doi: 10.1002/etc.406.
- Gupta, Rupesh K, Jeffery M Singh, Tracie C Leslie, Sharon Meachum, Jodi a Flaws, and Humphrey H-C Yao. 2010. “Di-(2-Ethylhexyl) Phthalate and Mono-(2-Ethylhexyl) Phthalate Inhibit Growth and Reduce Estradiol Levels of Antral Follicles in Vitro.” Toxicology and Applied Pharmacology 242 (2) (January 15): 224–30. doi:10.1016/j.taap.2009.10.011.
- Laskey, J.W., and E. Berman. 1993. “Steroidogenic Assessment Using Ovary Culture in Cycling Rats: Effects of Bis (2-Diethylhexyl) Phthalate on Ovarian Steroid Production.” Reproductive Toxicology 7 (1) (January): 25–33. doi:10.1016/0890-6238(93)90006-S.
- Li Z, Kroll KJ, Jensen KM, Villeneuve DL, Ankley GT, Brian JV, et al. 2011a. A computational model of the hypothalamic: pituitary: gonadal axis in female fathead minnows (Pimephales promelas) exposed to 17alpha-ethynylestradiol and 17beta-trenbolone. BMC systems biology 5: 63.
- Lovekamp, T N, and B J Davis. 2001. “Mono-(2-Ethylhexyl) Phthalate Suppresses Aromatase Transcript Levels and Estradiol Production in Cultured Rat Granulosa Cells.” Toxicology and Applied Pharmacology 172 (3) (May 1): 217–24. doi:10.1006/taap.2001.9156.
- Norris DO. 2007. Vertebrate Endocrinology. Fourth ed. New York: Academic Press.
- Reinsberg, Jochen, Petra Wegener-Toper, Katrin van der Ven, Hans van der Ven, and Dietrich Klingmueller. 2009. “Effect of Mono-(2-Ethylhexyl) Phthalate on Steroid Production of Human Granulosa Cells.” Toxicology and Applied Pharmacology 239 (1) (August 15): 116–23. doi:10.1016/j.taap.2009.05.022.
- Rutherford R, Lister A, Hewitt LM, MacLatchy D. Effects of model aromatizable (17α-methyltestosterone) and non-aromatizable (5α-dihydrotestosterone) androgens on the adult mummichog (Fundulus heteroclitus) in a short-term reproductive endocrine bioassay. Comp Biochem Physiol C Toxicol Pharmacol. 2015 Apr;170:8-18. doi: 10.1016/j.cbpc.2015.01.004.
- Sharpe RL, MacLatchy DL, Courtenay SC, Van Der Kraak GJ. Effects of a model androgen (methyl testosterone) and a model anti-androgen (cyproterone acetate) on reproductive endocrine endpoints in a short-term adult mummichog (Fundulus heteroclitus) bioassay. Aquat Toxicol. 2004 Apr 28;67(3):203-15.
- Shoemaker JE, Gayen K, Garcia-Reyero N, Perkins EJ, Villeneuve DL, Liu L, et al. 2010. Fathead minnow steroidogenesis: in silico analyses reveals tradeoffs between nominal target efficacy and robustness to cross-talk. BMC systems biology 4: 89.
- Skolness SY, Durhan EJ, Garcia-Reyero N, Jensen KM, Kahl MD, Makynen EA, et al. 2011. Effects of a short-term exposure to the fungicide prochloraz on endocrine function and gene expression in female fathead minnows (Pimephales promelas). Aquat Toxicol 103(3-4): 170-178.
- Villeneuve DL, Breen M, Bencic DC, Cavallin JE, Jensen KM, Makynen EA, et al. 2013. Developing Predictive Approaches to Characterize Adaptive Responses of the Reproductive Endocrine Axis to Aromatase Inhibition: I. Data Generation in a Small Fish Model. Toxicological sciences : an official journal of the Society of Toxicology.
- Villeneuve DL, Mueller ND, Martinovic D, Makynen EA, Kahl MD, Jensen KM, et al. 2009. Direct effects, compensation, and recovery in female fathead minnows exposed to a model aromatase inhibitor. Environ Health Perspect 117(4): 624-631.
- Xu, Chuan, Ji-An Chen, Zhiqun Qiu, Qing Zhao, Jiaohua Luo, Lan Yang, Hui Zeng, et al. 2010. “Ovotoxicity and PPAR-Mediated Aromatase Downregulation in Female Sprague-Dawley Rats Following Combined Oral Exposure to Benzo[a]pyrene and Di-(2-Ethylhexyl) Phthalate.” Toxicology Letters 199 (3) (December 15): 323–32. doi:10.1016/j.toxlet.2010.09.015.